Organism: Shewanella putrefaciens (strain CN-32 / ATCC BAA-453)

Sub-pathway: L-isoleucine from 2-oxobutanoate
Step 3 of 4: Dihydroxy-acid dehydratase, gene ilvD (Sputcn32_3612), UniProt A4YBI7, EC 4.2.1.9
  (2R)-2,3-dihydroxy-3-methylbutanoate => 3-methyl-2-oxobutanoate + H2O [RHEA:24809]
  (2R,3R)-2,3-dihydroxy-3-methylpentanoate => (S)-3-methyl-2-oxopentanoate + H2O [RHEA:27694]
  Cofactors: [2Fe-2S] cluster, Mg(2+)
  Evidence for the pathway: by sequence model

Pathway: L-isoleucine biosynthesis (amino-acid biosynthesis) in Shewanella putrefaciens (strain CN-32 / ATCC BAA-453).
